salicylate biosynthesis I

3 reactions in ModelSEED biochemistry, ordered through shared intermediates.

1. unnamed reaction (rxn45134): (nothing) => Chorismate. EC 5.4.4.2
2. chorismate hydroxymutase (rxn01258): Chorismate <=> Isochorismate. EC 5.4.4.2, 5.4.99.6; dG'0 0.2 +/- 0.1 kcal/mol (openTECR)
3. isochorismate pyruvate-lyase (salicylate-forming) (rxn04454): Isochorismate => Pyruvate + SALC. EC 4.2.99.21

Classes: Salicylate Biosynthesis; Aromatic Compound Biosynthesis